SynGO synapse annotation of Ppp3r1
Organism: Mus musculus
Type: Gene Ontology causal activity model
Rationale: Cotrell et.al. demonstrated that PPP3R1 (Calcineurin subunit B type 1) regulates the synaptic vesicle cycle in the prefrontal cortex. The authors use a conditional knockout, with the PPP3R1 gene flanked by LoxP sites, and crossed this with a Camkii-Cre mousseline. The resulting mouse line is named CN in this study. Using extracellular records with multi-electrode arrays, they show that CN-KO mice have enhanced synaptic depression during 40 Hz stimulation (figure 3B and C). Basal synaptic transmission appears to be reduced as well since the fEPSP amplitude after a single stimulus is reduced, in particular at higher stimulation intensities. To demonstrate that this is a presynaptic effect, the authors performed additional recordings in the mossy fibre synapse in the hippocampus. In the mouse line used, PPP3R1 is removed from the presynaptic cells of this synapse (dentate gyrus granule cells), but not the postsynaptic CA3 pyramidal cells (Zeng 2001). At this synapse, they find a similar phenotype, with enhanced depression during a 40Hz train, demonstrating that the observed effect is presynaptic. The role of calcineurin as a regulator is justified in PMID:11672811 & 12691665 where it dephosphorylates essential proteins involved in synaptic vesicle cycle.. Experimental description: The forebrain-specific calcineurin knock-out mice used in this study were previously described (Zeng et al., 2001). In these mice, the postnatal forebrain-specific knock-out of the Ppp3r1 gene encoding the calcineurin regulatory subunit protein is achieved by using a transgenic mouse line (CW2 line) in which Cre recombinase is driven by the CaMKII promoter (CaMKII-Cre). In the present work, for most experiments, control animals were homozygous floxed Ppp3r1 mice. For in vivo EEG experiments, homozygous and heterozygous floxed Ppp3r1 mice were used as controls. Heterozygous forebrain-specific Ppp3r1 knock-out mice (CN-Het) and homozygous forebrain-specific Ppp3r1 knock-out mice (CN-KO) were generated by breeding male homozygous floxed Ppp3r1 mice with female mice that were heterozygous for the floxed Ppp3r1 allele and the CaMKII-Cre transgene.
Gene products: Ppp3r1

Annotated activities:
1. activity of Ppp3r1 [field potential recording, knockout: PMID 23825400]
   part of: regulation of synaptic vesicle cycle (occurs in hippocampal mossy fiber to CA3 synapse) [PMID 23825400]
2. activity of Ppp3r1 [field potential recording, knockout: PMID 23825400]
   part of: regulation of synaptic vesicle cycle (occurs in glutamatergic synapse (part of cerebral cortex)) [PMID 23825400]
3. activity of Ppp3r1 [field potential recording, knockout: PMID 23825400]
   part of: regulation of synaptic vesicle cycle (occurs in glutamatergic synapse (part of hippocampal formation)) [PMID 23825400]